Candidate Homo sapiens genes, from OCR of the figure and alias matching: IFNG, CIITA, NOD2, IRF3, MKKS, CARD9, NLRP1, NLRP3, TLR4, TRAF2, TRAF6, NLRC4, NLRC5, CXCL1, CCL2

Caption: NLR signaling pathway. NLRs are activated by intracellular PAMPs and DAMPs, leading to the assembly of inflammasomes. The activated NLRs recruit ASC and caspase-1, resulting in the release of IL-1β and IL-18 and inducing pyroptosis, which contributes to the immune response. NOD, nucleotide-binding oligomerization domain; NLR, NOD-like receptors; PAMP, pathogen-associated molecular patterns; CIITA, class II major histocompatibility complex transactivator; CARD, caspase activation and recruitment domain; MAPK, mitogen-activated protein kinase; MKK, MAPK kinase; Ubi: ubiquitin; TAK1, TANK-binding kinase 1; TAB1, TAK1-binding protein 1; NEMO, NF-κB essential modulator; IκB, inhibitor of NF-κB; IKK, IκB kinase; JNK, c-Jun N-terminal kinase; ERK, extracellular signal-regulated protein kinase; NF-κB, nuclear factor-κB; MHC II, major histocompatibility complex II; IL, interleukin; TNF: tumor necrosis factor; CXCL, C–X–C motif chemokine ligand; CCL2, C–C motif chemokine ligand 2; MCP-1, monocyte chemotactic protein-1; NLRP, nucleotide-binding oligomerization domain-like receptor family pyrin domain; ASC, apoptosis-associated speck-like protein containing CARD; NLRC, nucleotide-binding oligomerization domain-like receptor family CARD domain; LPS, lipopolysaccharide; TLR, toll-like receptor; TRAF, tumor necrosis factor receptor-associated factor
Paper: Targeting pattern recognition receptors for cancer therapy: Mechanisms and strategies. Dengjie Ouyang, et al. Acta Pharm Sin B. 2025 Nov;15(11). PMC12648050, F4
Pathway figure: NLR signaling pathway
